hydrogen oxidation I (aerobic)

Organisms with evidence: Cupriavidus necator, Trichormus variabilis
Source: MetaCyc

Steps:
1. H2 + an oxidized unknown electron carrier <=> a reduced unknown electron carrier (EC 1.12.99.6; RXN0-4141)
   enzyme: hydrogenase [Cupriavidus necator], encoded by hoxZ (PHG003) + hoxK (PHG001) + hoxG (PHG002); cofactors: an iron-sulfur cluster, Ni2+; inhibited by citrate, p-chloromercuribenzoate, iron(III) chloride, Ni2+, Mg2+, Hg2+, Cu2+
   enzyme: hydrogenase [Trichormus variabilis], encoded by hupL (Q9ZAK2) + hupS (Q9ZAK3); cofactors: Ni2+, an iron-sulfur cluster

Genes (5): hoxZ, hoxK, hoxG, hupL, hupS

Identifier: P283-PWY
Pathway class: Hydrogen Oxidation
Expected taxonomic range: Bacteria
